protein-Npi-phosphohistidine---N,N'-diacetylchitobiose phosphotransferase
EC 2.7.1.196
Class: Transferases > Transferring phosphorus-containing groups > Phosphotransferases with an alcohol group as acceptor
Systematic name: protein-Npi-phospho-L-histidine:N,N'-diacetylchitobiose Npi-phosphotransferase
Also called: chbABC (gene names); N,N'-diacetylchitobiose PTS permease; chitobiose PTS permease; EIIcel; EIIchb; Enzyme IIcel; Enzyme IIchb

Reaction:
* [protein]-Npi-phospho-L-histidine + N,N'-diacetylchitobiose[side 1] = [protein]-L-histidine + N,N'-diacetylchitobiose 6'-phosphate[side 2]

Reactions in KEGG:
* Protein N(pi)-phospho-L-histidine + Chitobiose <=> Protein histidine + N,N'-Diacetylchitobiose 6'-phosphate (R11170)

Substrates:
* [protein]-Npi-phospho-L-histidine; N,N'-diacetylchitobiose[side 1]

Products:
* [protein]-L-histidine; N,N'-diacetylchitobiose 6'-phosphate[side 2]

Comment:
* This enzyme is a component (known as enzyme II) of a phosphoenolpyruvate (PEP)-dependent, sugar transporting phosphotransferase system (PTS). The system, which is found only in prokaryotes, simultaneously transports its substrate from the periplasm or extracellular space into the cytoplasm and phosphorylates it. The phosphate donor, which is shared among the different systems, is a phospho-carrier protein of low molecular mass that has been phosphorylated by EC 2.7.3.9 (phosphoenolpyruvate---protein phosphotransferase). Enzyme II, on the other hand, is specific for a particular substrate, although in some cases alternative substrates can be transported with lower efficiency. The reaction involves a successive transfer of the phosphate group to several amino acids within the enzyme before the final transfer to the substrate.

Orthologs:
* cellobiose PTS system EIIB component (celA, chbB, K02760): E. coli chbB
* cellobiose PTS system EIIA component (celC, chbA, K02759): E. coli chbA

History:
* EC 2.7.1.196 created 1972 as EC 2.7.1.69, part transferred 2016 to EC 2.7.1.196

References:
* Keyhani NO et al. The chitin disaccharide, N,N'-diacetylchitobiose, is catabolized by Escherichia coli and is transported/phosphorylated by the phosphoenolpyruvate:glycose phosphotransferase system. J Biol Chem 275:33084-90 (2000) PMID:10913117
* Reizer J et al. The cellobiose permease of Escherichia coli consists of three proteins and is homologous to the lactose permease of Staphylococcus aureus. Res Microbiol 141:1061-7 (1990) PMID:2092358
* Keyhani NO et al. Isolation and characterization of IIAChb, a soluble protein of the enzyme II complex required for the transport/phosphorylation of N, N'-diacetylchitobiose in Escherichia coli. J Biol Chem 275:33091-101 (2000) PMID:10913118
* Keyhani NO et al. The transport/phosphorylation of N,N'-diacetylchitobiose in Escherichia coli. Characterization of phospho-IIB(Chb) and of a potential transition state analogue in the phosphotransfer reaction between the proteins IIA(Chb) AND IIB(Chb). J Biol Chem 275:33102-9 (2000) PMID:10913119
